Biotransformation rule bt0288: 5-Hydroxy-3,4,4-trimethyl-delta2-pimelyl-CoA-delta-lactone -> delta2,5-3,4,4-Trimethylpimelyl-CoA derivative (EAWAG-BBD)

Aerobic Likelihood: Very likely
EAWAG-BBD Reaction(s):
- 2-Oxo-delta3-4,5,5-trimethylcyclopentenylacetyl-CoA (CC1=CC(=O)C(CC(=O)SCCNC(=O)CCNC(=O)C(O)C(C)(C)COP(O)(=O)OP(O)(=O)OCC2OC(C(O)C2OP(O)(O)=O)n2cnc3c(N)ncnc23)C1(C)C) + NADH + H+ + O2 => delta2,5-3,4,4-Trimethylpimelyl-CoA (C\C(=C\C([O-])=O)C(C)(C)\C=C\C(=O)SCCNC(=O)CCNC(=O)C(O)C(C)(C)COP(O)(=O)OP(O)(=O)OCC1OC(C(O)C1OP(O)(O)=O)n1cnc2c(N)ncnc12) + NAD+ + H2O; catalysed by 2-oxo-delta3-4,5,5-trimethylcyclopentenylacetyl-CoA 1,2-monooxygenase (EC 1.14.13.160); via [5-Hydroxy-3,4,4-trimethyl-delta2-pimelyl-CoA-delta-lactone]; rule bt0071: cyclic Ketone to cyclic Ester; reference: Ougham HJ, Taylor DG, Trudgill PW. J Bacteriol (1983) 153(1): 140-52.
Comments:
CoA ligation to the terminal carboxyl group occurs prior to spontaneous dehydration to produce a double bond, but is bypassed in this rule for simplification.